Organism: Homo sapiens

Complexes listed under this subunit:
- [this subunit] x2 [PDB; PDB:4yzs, PDB:5sv7]

Subunit: EIF2AK3